Reaction: N-Carbamoylputrescine + Arsenate <-> Putrescine + Carbamoyl arsenate (SABIO-RK)
MetaNetX Reaction: MNXR131589

Enterococcus faecalis: putrescine carbamoyltransferase (EC 2.1.3.6), ptcA (Q837U7). Source: Putrescine carbamoyltransferase (Streptococcus faecalis) (PMID 6413820).
  - N-Carbamoylputrescine + Arsenate => Carbamoyl arsenate + Putrescine; pH 7, 37 °C; Km(N-Carbamoylputrescine) 0.01 M, Km(Arsenate) 0.004 M, concentration(unknown compound) 5 to 10 mg/ml